2-chloro-N(6)-(3-iodobenzyl)adenosine-5'-N-methyluronamide
Homo sapiens, Comparative Toxicogenomics Database, MeSH C090034

2-chloro-N(6)-(3-iodobenzyl)adenosine-5'-N-methyluronamide results in increased activity of protein:
- CASP3 (PMID 11911839)

2-chloro-N(6)-(3-iodobenzyl)adenosine-5'-N-methyluronamide results in increased expression of protein:
- FAS (PMID 11911839)

Interactions in context:
- 2-chloro-N(6)-(3-iodobenzyl)adenosine-5'-N-methyluronamide binds to and results in increased activity of ADORA3 protein (PMID 30102254)

Effects on cell and tissue processes:
- 2-chloro-N(6)-(3-iodobenzyl)adenosine-5'-N-methyluronamide results in increased apoptotic process, in HL-60 Cells (PMID 11911839)
- 2-chloro-N(6)-(3-iodobenzyl)adenosine-5'-N-methyluronamide results in increased apoptotic process, in Blood Cells, Cell Line, Tumor (PMID 11911839)
- 2-chloro-N(6)-(3-iodobenzyl)adenosine-5'-N-methyluronamide results in increased apoptotic process, in Blood Cells (PMID 9676749)
- [2-chloro-N(6)-(3-iodobenzyl)adenosine-5'-N-methyluronamide results in increased expression of FAS protein] which results in increased apoptotic process, in HL-60 Cells (PMID 11911839)
- [2-chloro-N(6)-(3-iodobenzyl)adenosine-5'-N-methyluronamide results in increased expression of FAS protein] which results in increased apoptotic process, in Blood Cells, Cell Line, Tumor (PMID 11911839)
- 2-chloro-N(6)-(3-iodobenzyl)adenosine-5'-N-methyluronamide affects negative regulation of cell population proliferation, in Colon, Cell Line, Tumor (PMID 23650147)
